# A;Mis
Organism: Homo sapiens
Source: CancerGeneCensus, mutation type

Members (3):
1. GRM3, MYCN, RAP1B